Dscam2
Organism: Drosophila melanogaster
Protein name: Cell adhesion molecule Dscam2

Ligands in cell-cell communication lists:
- Dscam2 (Cell adhesion molecule Dscam2): listed by FlyPhoneDB, FlyPhoneDB2; other; high rank; annotation
- Ag5r: listed by FlyPhoneDB2; other; moderate rank; prediction
- Ag5r2: listed by FlyPhoneDB2; other; moderate rank; prediction
- BthD (Selenoprotein BthD): listed by FlyPhoneDB2; other; low rank; prediction
- CG10163: listed by FlyPhoneDB2; other; moderate rank; prediction
- CG15537: listed by FlyPhoneDB2; other; low rank; prediction
- CG16995: listed by FlyPhoneDB2; other; moderate rank; prediction
- CG18641: listed by FlyPhoneDB2; other; moderate rank; prediction
- EbpIII (Ejaculatory bulb-specific protein 3): listed by FlyPhoneDB2; other; low rank; prediction
- Npc2a (NPC intracellular cholesterol transporter 2 homolog a): listed by FlyPhoneDB2; other; low rank; prediction
- PGRP-SA (Peptidoglycan-recognition protein SA): listed by FlyPhoneDB2; other; low rank; prediction
- TotA (Protein Turandot A): listed by FlyPhoneDB2; other; low rank; prediction
- TotC (Protein Turandot C): listed by FlyPhoneDB2; other; low rank; prediction